MNXR120728: reaction in the MetaNetX namespace

Reaction: diphosphate (MNXM11) + N-acetyldemethylphosphinothricin adenylate (MNXM164943) = H(+) (MNXM1) + ATP (MNXM3) + N-acetyl-demethyl-L-phosphinothricin (MNXM4699)
Mass and charge balanced.
Compounds:
- diphosphate (MNXM11; chebi:33019), HO7P2, charge -3, SMILES [H]OP(=O)([O-])OP(=O)([O-])[O-]
- N-acetyldemethylphosphinothricin adenylate (MNXM164943; metacycM:CPD-18587), C16H22N6O11P2, charge -2, SMILES CC(=O)N[C@@H](CC[PH](=O)[O-])C(=O)OP(=O)([O-])OC[C@H]1O[C@@H](N2C=NC3=C2N=CN=C3N)[C@H](O)[C@@H]1O
- H(+) (MNXM1; mnx:PROTON), H, charge 1, SMILES [H+]
- ATP (MNXM3; chebi:30616), C10H12N5O13P3, charge -4, SMILES NC1=NC=NC2=C1N=CN2[C@@H]1O[C@H](COP(=O)([O-])OP(=O)([O-])OP(=O)([O-])[O-])[C@@H](O)[C@H]1O
- N-acetyl-demethyl-L-phosphinothricin (MNXM4699; chebi:86401), C6H10NO5P, charge -2, SMILES CC(=O)N[C@@H](CC[PH](=O)[O-])C(=O)[O-]
EC numbers: 2.7.7

The same reaction in each source database:
- MetaCyc RXN-17188: N-acetyldemethyl-L-phosphinothricin + ATP + H+ => N-acetyldemethylphosphinothricin adenylate + diphosphate
- ModelSEED rxn44823: ATP + N-Adpt = PPi + N-acetyldemethylphosphinothricin adenylate
